Rienksma2014 - Genome-scale constraint-based metabolic model of M.tuberculosis (BioModels MODEL1411110000): Ubiquinone and other terpenoid-quinone biosynthesis
Organism: Mycobacterium tuberculosis
3 reactions and 1 gene.

reaction | equation | compartment | EC | gene rule | PMID
R08165 | 2-Oxoglutarate + Isochorismate <=> CO2 + 2-Succinyl-5-enolpyruvyl-6-hydroxy-3-cyclohexene-1-carboxylate | cytoplasm | 2.2.1.9 | Rv0555 | -
R08166 | 2-Succinyl-5-enolpyruvyl-6-hydroxy-3-cyclohexene-1-carboxylate <=> Pyruvate + (1R,6R)-6-Hydroxy-2-succinylcylohexa-2,4-diene-1-carboxylate | cytoplasm | 4.2.99.20 | Rv0555 | -
R04031 | (1R,6R)-6-Hydroxy-2-succinylcylohexa-2,4-diene-1-carboxylate => H2O + 2-Succinylbenzoate | cytoplasm | 4.2.1.113 | - | -